PMC1 (SGD:S000002974)
Organism: Saccharomyces cerevisiae S288C
Type: Gene Ontology causal activity model

Annotated activities:
- PMC1 has P-type calcium transporter activity [mutant phenotype: PMID 10431803]
- PMC1 acts in calcium ion transport [mutant phenotype: PMID 15280017]
- PMC1 acts in intracellular calcium ion homeostasis [mutant phenotype: PMID 7507493]
- PMC1 acts in transmembrane transport [mutant phenotype: PMID 7507493]
Other statements:
- PMC1 (located in fungal-type vacuole membrane) [direct assay: PMID 7507493]